Organism: Mus musculus

Ligands in cell-cell communication lists:
1. D-Galactose: listed by MEBOCOST; metabolite transporter
2. D-Glucose: listed by MEBOCOST; metabolite transporter

Receptor: Slc2a10
Protein name: Solute carrier family 2, facilitated glucose transporter member 10